Reaction: acetyl-CoA (MNXM1104266) + CO2 (MNXM13) + Flavodoxin (reduced) - obsolete (MNXM727502) = pyruvate (MNXM23) + Flavodoxin (oxidized) - obsolete (MNXM727218) + CoA (MNXM727276)
Not balanced or not checked.

The same reaction in each source database:
- BiGG: Acetyl-CoA + CO2 CO2 + Flavodoxin (reduced) - obsolete = Coenzyme A + H+ + Pyruvate + Flavodoxin (oxidized) - obsolete

Names: Pyruvate flavodoxin oxidoreductase; pyruvate synthase
EC numbers: 1.2.7.-; 1.2.7.1 (pyruvate synthase)
Source identifiers: BiGG PFOR
MetaNetX MNXR145922
